FBP1 (fructose-1,6-bisphosphatase 1)
Signalling relations curated in SPIKE. Organism: Homo sapiens.

- Interacts with: PCNX4 (IP) [PMID 16189514]; LNX1 (IP) [PMID 16189514, 16713569]; KPNA5 (IP) [PMID 16713569]; KPNA6 (IP) [PMID 16713569]; HSPA8 (IP) [PMID 16169070]; ACTN1 (IP) [PMID 16713569]; NXF1 (IP) [PMID 16713569]; RNF183 (IP) [PMID 16189514]; FBP1 (Y2H) [PMID 16169070]; FBP1 (Y2H) [PMID 16169070]; ATP5MF (IP) [PMID 16169070]; FXR2 (IP) [PMID 16189514, 16713569]; ASCC2 (IP) [PMID 16169070]